Organism: Homo sapiens
Source: CollecTRI2
Regulator class: candidate transcription cofactor
Content: signed links from curated resources and from text mining of abstracts (ExTRI2); counts in brackets are statements of an increase or a decrease

Activated targets (6):
- CCND1 (cyclin D1): ExTRI2; PMID 30305722
- KDR (kinase insert domain receptor): ExTRI2; PMID 36512424
- MYC (MYC proto-oncogene, bHLH transcription factor): ExTRI2; PMID 30305722
- NOS3 (nitric oxide synthase 3): ExTRI2; PMID 36512424
- SOX2 (SRY-box transcription factor 2): ExTRI2; PMID 24686170
- SOX4 (SRY-box transcription factor 4): ExTRI2; PMID 24686170

Repressed targets (2):
- CDKN2A (cyclin dependent kinase inhibitor 2A): ExTRI2; PMID 15791002
- PTEN (phosphatase and tensin homolog): ExTRI2; PMID 15791002

Regulator: LEO1 (LEO1 component of Paf1/RNA polymerase II complex)
